A KEGG ortholog group

Pathways:
* Parathyroid hormone synthesis, secretion and action (map04928)
* Transcriptional misregulation in cancer (map05202)

Diseases:
* Metaphyseal dysplasias (H00479)
* Cleidocranial dysplasia (H00521)

Functional classification:
* KEGG Orthology (KO) > Brite Hierarchies > Protein families: genetic information processing > Transcription factors
* Transcription factors > Eukaryotic type > beta-Scaffold factors with minor groove contacts > Runt

Name of this ortholog: runt-related transcription factor 2
KEGG ortholog K09278
Symbol: RUNX2, AML3

Genes in model organisms:
* Homo sapiens (human): RUNX2
* Mus musculus (house mouse): Runx2
* Rattus norvegicus (rat): Runx2
* Danio rerio (zebrafish): runx2a, runx2b

References:
* Blyth K et al. Runx2 in normal tissues and cancer cells: A developing story. Blood Cells Mol Dis 45:117-23 (2010) doi:10.1016/j.bcmd.2010.05.007
* Drissi H et al. Transcriptional autoregulation of the bone related CBFA1/RUNX2 gene.
